zymosterol biosynthesis

Organism: Homo sapiens
Source: HumanCyc 17.1

Identifier: PWY-6074
Pathway class: Sterol Biosynthesis
Evidence: computational, experimental
References: PMID 8561481

Summary:
zymosterol is an intermediate in the biosynthesis of cholesterol, a major component in human membranes. In the first part of this pathway, starting at lanosterol, a sequence of two enzymatic reactions, involving cytochrome P450 51, and C-14 sterol reductase, converts this tetracyclic triterpenoid to the sterol intermediate 4,4-dimethylzymosterol. In the second part of the pathway, a set of three enzymes removes two methyl groups from the A ring of 4,4-dimethylzymosterol, resulting in formation of zymosterol. The demthylation sequence starts with C-4 methyl sterol oxidase. This enzyme acts in three steps - it first adds a hydroxyl group to the methyl carbon, converting it to a hydroxylmethyl group. It continues by oxidation of the hydroxyl moiety resulting in a formyl group, and ends with the addition of a second hydroxyl group, generating a carboxyl group. This carboxyl is then removed by the second enzyme, C-3 sterol dehydrogenase. In the process of decarboxylation, a hydroxyl group attached to another carbon of the sterol ring is oxidized to a keto group, and in order to complete this cycle, the third enzyme, 3-keto sterol reductase, restores it back to the initial hydroxyl group. When the first cycle is complete, 4,4-dimethylzymosterol has been converted to 4α-methyl-zymosterol, which is the substrate for a second round of activity. When the second cycle is complete, 4α-methyl-zymosterol has been converted to zymosterol.

Reaction steps:
1. 2 H+ + 3 NADPH + 3 oxygen + lanosterol => 14-demethyllanosterol + 4 H2O + formate + 3 NADP+ (EC 1.14.13.70; RXN3O-130)
   enzyme: lanosterol,NADPH:oxygen oxidoreductase (14-methyl cleaving), encoded by CYP51A1; located in endoplasmic reticulum; evidence: experimental, PMID 2043135. Note: The cytochrome P450 proteins are monooxygenases which catalyze many reactions involved in drug metabolism and synthesis of cholesterol, steroids and other lipids. This endoplasmic reticulum protein participates in the synthesis of cholesterol by catalyzing the removal of the 14alpha-methyl group from lanosterol [PMID 8619637]. It is the only P450 enzyme for which homologous genes are found in all three eukaryotic phyla (fungi, plants, and animals), suggesting that this is one of the oldest cytochrome P450 genes [PMID 8797093]. Cloning of the human cDNA revealed a 93% amino acid sequence identity with the rat enzyme, showing that it is highly conserved [PMID 8797093, 8619637]. The molecular weight of the enzyme purified from human liver was determined by SDS-PAGE [PMID 8399332]. The gene was located at 7q21.2-q21.3 [PMID 8975714]. Active enzyme has been expressed in E. coli [PMID 8619637]. The enzyme has also been purified from human liver. Using 24,25-dihydrolanosterol as substrate, a Km of 27 μM, and a turnover number of 3.20 nmol/min/mg were obtained for the purified enzyme [PMID 8399332]. The activity of this enzyme has also been identified in microsomal preparations from human liver, kidney and lymphocytes, using 24,25 [3H} dihydrolanosterol as substrate. The antimycotic drugs miconazole and ketoconazole showed 10-20% inhibition of this activity [PMID 2043135].
2. 14-demethyllanosterol + H+ + NADPH => 4,4-dimethylzymosterol + NADP+ (EC 1.3.1.70; RXN66-306)
   enzyme: Delta(14)-sterol reductase, encoded by TM7SF2; located in endoplasmic reticulum
   enzyme: 4,4-dimethyl-5α-cholesta-8,24-dien-3β-ol:NADP+ Δ14-oxidoreductase, encoded by LBR; inhibited by cis-fenpropimorph, 2,6-dimethyl-4-tridecyl-morpholine; located in nuclear inner membrane; evidence: experimental, PMID 9630650, 12618959. Note: Cultured skin fibroblasts from a patient with HEM/Greenberg skeletal dysplasis had elevated levels of cholesta-8,14-dien-3β-ol, suggesting accumulation of this sterol ring dien and deficiency of Δ14-sterol reductase activity. Genetic analysis showed a mutation in the LBR gene, encoding the lamin B receptor, that resulted in a truncated protein. Functional complementation of the defect by transfection with control LBR cDNA was demonstrated [PMID 12618959]. In addition, a human lamin B receptor cDNA complemented Δ14-sterol reductase deficient yeast strains that were defective in the yeast ERG24 gene product. Micromolar concentrations of fenpropimorph and tridemorph, inhibitors of sterol biosynthesis, inhibited the expressed activity [PMID 9630650]. Both the human HS07110 (lamin B receptor) and TM7SF2 genes have been hypothesized to code for the Δ14-sterol reductase of cholesterol biosynthesis. However, the demonstration of a mutation in the human LBR gene associated with HEM/Greenberg skeletal dysplasia, a disorder of cholesterol biosynthesis, strongly suggests that LBR is the correct gene [PMID 12618959]. LBR is predominantly located in the inner nuclear membrane [PMID 8157662], so its role in cholesterol biosynthesis in the ER remains to be explained.
3. 4,4-dimethylzymosterol + NAD(P)H + H+ + oxygen => NAD(P)+ + H2O + 4α-hydroxymethyl-4β-methyl-5α-cholesta-8,24-dien-3β-ol (EC 1.14.13.72; RXN66-310)
   enzyme: 4,4-dimethylzymosterol,NAD(P)H:oxygen oxidoreductase (hydroxylating), encoded by MSMO1; located in endoplasmic reticulum membrane; evidence: author statement, computational, PMID 240818, 8663358, 12668600. Note: This reaction involves formation of an alcohol intermediate from the first C4 methyl group. It has been shown for the enzyme from rat liver [PMID 240818]. A human homolog of the yeast ERG25 gene coding for methyl sterol oxidase was cloned from a human intestinal cDNA library. It showed a 38% identity and a 62% similarity to the yeast sequence, and was mapped to human chromosome 4q32-34 [PMID 8663358]. The protein contains a set of putative metal binding motifs with similarity to that seen in a family of membrane desaturases-hydroxylases. The protein is localized to the endoplasmic reticulum membrane and is believed to function in cholesterol biosynthesis.
4. NAD(P)H + H+ + oxygen + 4α-hydroxymethyl-4β-methyl-5α-cholesta-8,24-dien-3β-ol => NAD(P)+ + 4α-formyl-4β-methyl-5α-cholesta-8,24-dien-3β-ol + 2 H2O (EC 1.14.13.72; RXN66-311)
   enzyme: 4α-hydroxymethyl-4β-methyl-5α-cholesta-8,24-dien-3β-ol:oxygen oxidoreductase (hydroxylating), encoded by MSMO1; located in endoplasmic reticulum membrane; evidence: author statement, computational, PMID 240818, 8663358, 12668600. Note: This reaction involves conversion of the alcohol intermediate of the first C4 methyl group to an aldehyde intermediate. It has been shown for the enzyme from rat liver [PMID 240818]. A human homolog of the yeast ERG25 gene coding for methyl sterol oxidase was cloned from a human intestinal cDNA library. It showed a 38% identity and a 62% similarity to the yeast sequence, and was mapped to human chromosome 4q32-34 [PMID 8663358]. The protein contains a set of putative metal binding motifs with similarity to that seen in a family of membrane desaturases-hydroxylases. The protein is localized to the endoplasmic reticulum membrane and is believed to function in cholesterol biosynthesis.
5. 4α-formyl-4β-methyl-5α-cholesta-8,24-dien-3β-ol + NAD(P)H + oxygen => NAD(P)+ + 4α-carboxy-4β-methyl-5α-cholesta-8,24-dien-3β-ol + H2O (EC 1.14.13.72; RXN66-312)
   enzyme: 4α-formyl-4β-methyl-5α-cholesta-8,24-dien-3β-ol,NAD(P)H:oxygen oxidoreductase (hydroxylating, encoded by MSMO1; located in endoplasmic reticulum membrane; evidence: author statement, computational, PMID 240818, 8663358, 12668600. Note: This reaction involves conversion of the aldehyde intermediate of the first C4 methyl group to a carboxylate intermediate. It has been shown for the enzyme from rat liver [PMID 240818]. A human homolog of the yeast ERG25 gene coding for methyl sterol oxidase was cloned from a human intestinal cDNA library. It showed a 38% identity and a 62% similarity to the yeast sequence, and was mapped to human chromosome 4q32-34 [PMID 8663358]. The protein contains a set of putative metal binding motifs with similarity to that seen in a family of membrane desaturases-hydroxylases. The protein is localized to the endoplasmic reticulum membrane and is believed to function in cholesterol biosynthesis.
6. NAD(P)+ + 4α-carboxy-4β-methyl-5α-cholesta-8,24-dien-3β-ol => 3-keto-4-methylzymosterol + NAD(P)H + CO2 (EC 1.1.1.170; RXN66-313)
   enzyme: 4α-carboxy-4β-methyl-5α-cholesta-8,24-dien-3β-ol:NAD(P)+ 3-oxidoreductase, encoded by NSDHL; evidence: experimental, PMID 10710235. Note: This decarboxylation reaction removes the first C4 methyl group. Mutations in the gene encoding this enzyme cause CHILD syndrome (congenital hemidysplasia with ichthyosiform nevus and limb defects) [PMID 10710235]. This protein has been localized on the surface of lipid storage droplets, which are thought to originate from the endoplasmic reticulum [PMID 12837764]. The murine enzyme had been localized to both the endoplasmic reticulum and lipid storage droplets [PMID 14506130]. Mutations in the NSDHL gene cause CHILD syndrome, an X-linked dominant, male-lethal trait characterized by an inflammatory nevus with striking lateralization and strict midline demarcation, as well as ipsilateral hypoplasia of the body [PMID 10710235, 8828036].
7. 3-keto-4-methylzymosterol + H+ + NADPH => 4α-methyl-zymosterol + NADP+ (EC 1.1.1.270; RXN66-314)
   enzyme: 4α-methylzymosterol:NADP+ 3-oxidoreductase, encoded by HSD17B7; located in endoplasmic reticulum membrane; evidence: experimental, PMID 12829805. Note: A recombinant human GST-fusion protein was shown to convert the 3-ketosteroid substrate zymosterone, to zymosterol [PMID 12829805]. In this reaction, the first C3 ketone intermediate is reduced to an alcohol. The 17-β-hydroxysteroid dehydrogenase enzyme (EC 1.1.1.62) oxidizes or reduces the hydroxy/keto group on C17 of estrogens and androgens in mammals and regulates the biologic potency of these steroids. In addition to its 17β-hydroxysteroid dehydrogenase activity, the product of the HS05604 gene contains the 3-ketosteroid reductase activity (EC 1.1.1.270) of cholesterol biosynthesis. The evidence supporting this function included phylogenetic analysis, demonstration of 3-ketosteroid reductase activity, and complementation studies in a yeast YLR100W deficient strain, SDG110. Expression analysis studies during mouse embryonic development were also done [PMID 12829805]. The human RODH gene (alias HSE), coding for 3-hydroxysteroid epimerase, has also been reported to have 3-ketosteroid reductase activity, although its specific role was unclear [PMID 11513953]. The molecular weight was calculated from translated cDNA sequence. The enzyme is a member of the short-chain alcohol dehydrogenase (SCAD) family [PMID 10544267].
8. 4α-methyl-zymosterol + NAD(P)H + H+ + oxygen => NAD(P)+ + H2O + 4α-hydroxymethyl-5α-cholesta-8,24-dien-3β-ol (EC 1.14.13.72; RXN66-315)
   enzyme: 4-α-methylzymosterol,NAD(P)H:oxygen oxidoreductase (hydroxylating), encoded by MSMO1; located in endoplasmic reticulum membrane; evidence: author statement, computational, PMID 240818, 8663358, 12668600. Note: This reaction involves formation of an alcohol intermediate from the second C4 methyl group. It has been shown for the enzyme from rat liver [PMID 240818]. A human homolog of the yeast ERG25 gene coding for methyl sterol oxidase was cloned from a human intestinal cDNA library. It showed a 38% identity and a 62% similarity to the yeast sequence, and was mapped to human chromosome 4q32-34 [PMID 8663358]. The protein contains a set of putative metal binding motifs with similarity to that seen in a family of membrane desaturases-hydroxylases. The protein is localized to the endoplasmic reticulum membrane and is believed to function in cholesterol biosynthesis.
9. NAD(P)H + H+ + 4α-hydroxymethyl-5α-cholesta-8,24-dien-3β-ol + oxygen => NAD(P)+ + 4α-formyl-5α-cholesta-8,24-dien-3β-ol + 2 H2O (EC 1.14.13.72; RXN66-316)
   enzyme: 4α-hydroxymethyl-5α-cholesta-8,24-dien-3β-ol,NAD(P)H:oxygen oxidoreductase (hydroxylating), encoded by MSMO1; located in endoplasmic reticulum membrane; evidence: author statement, computational, PMID 240818, 8663358, 12668600. Note: This reaction involves conversion of the alcohol intermediate of the second C4 methyl group to an aldehyde intermediate. It has been shown for the enzyme from rat liver [PMID 240818]. A human homolog of the yeast ERG25 gene coding for methyl sterol oxidase was cloned from a human intestinal cDNA library. It showed a 38% identity and a 62% similarity to the yeast sequence, and was mapped to human chromosome 4q32-34 [PMID 8663358]. The protein contains a set of putative metal binding motifs with similarity to that seen in a family of membrane desaturases-hydroxylases. The protein is localized to the endoplasmic reticulum membrane and is believed to function in cholesterol biosynthesis.
10. 4α-formyl-5α-cholesta-8,24-dien-3β-ol + NAD(P)H + oxygen => NAD(P)+ + H2O + 4α-carboxy-5α-cholesta-8,24-dien-3β-ol (EC 1.14.13.72; RXN66-317)
   enzyme: 4α-formyl-5α-cholesta-8,24-dien-3β-ol,NAD(P)H:oxygen oxidoreductase (hydroxylating), encoded by MSMO1; located in endoplasmic reticulum membrane; evidence: author statement, computational, PMID 240818, 8663358, 12668600. Note: This reaction involves conversion of the aldehyde intermediate of the second C4 methyl group to a carboxylate intermediate. It has been shown for the enzyme from rat liver [PMID 240818]. A human homolog of the yeast ERG25 gene coding for methyl sterol oxidase was cloned from a human intestinal cDNA library. It showed a 38% identity and a 62% similarity to the yeast sequence, and was mapped to human chromosome 4q32-34 [PMID 8663358]. The protein contains a set of putative metal binding motifs with similarity to that seen in a family of membrane desaturases-hydroxylases. The protein is localized to the endoplasmic reticulum membrane and is believed to function in cholesterol biosynthesis.
11. NAD(P)+ + 4α-carboxy-5α-cholesta-8,24-dien-3β-ol => NAD(P)H + 5α-cholesta-8,24-dien-3-one + CO2 (EC 1.1.1.170; RXN66-318)
   enzyme: 4α-carboxy-5α-cholesta-8,24-dien-3β-ol:NAD(P)+ 3-oxidoreductase, encoded by NSDHL; evidence: experimental, PMID 10710235. Note: This decarboxylation reaction removes the second C4 methyl group. This protein has been localized on the surface of lipid storage droplets, which are thought to originate from the endoplasmic reticulum [PMID 12837764]. The murine enzyme had been localized to both the endoplasmic reticulum and lipid storage droplets [PMID 14506130]. Mutations in the NSDHL gene cause CHILD syndrome, an X-linked dominant, male-lethal trait characterized by an inflammatory nevus with striking lateralization and strict midline demarcation, as well as ipsilateral hypoplasia of the body [PMID 10710235, 8828036].
12. H+ + 5α-cholesta-8,24-dien-3-one + NADPH => zymosterol + NADP+ (EC 1.1.1.270; RXN66-319)
   enzyme: 5α-cholesta-8,24-dien-3-one reductase, encoded by HSD17B7; located in endoplasmic reticulum membrane; evidence: experimental, PMID 12829805. Note: In this reaction, the second C3 ketone intermediate is reduced to an alcohol. The 17-β-hydroxysteroid dehydrogenase enzyme (EC 1.1.1.62) oxidizes or reduces the hydroxy/keto group on C17 of estrogens and androgens in mammals and regulates the biologic potency of these steroids. In addition to its 17β-hydroxysteroid dehydrogenase activity, the product of the HS05604 gene contains the 3-ketosteroid reductase activity (EC 1.1.1.270) of cholesterol biosynthesis. The evidence supporting this function included phylogenetic analysis, demonstration of 3-ketosteroid reductase activity, and complementation studies in a yeast YLR100W deficient strain, SDG110. Expression analysis studies during mouse embryonic development were also done [PMID 12829805]. The human RODH gene (alias HSE), coding for 3-hydroxysteroid epimerase, has also been reported to have 3-ketosteroid reductase activity, although its specific role was unclear [PMID 11513953]. The molecular weight was calculated from translated cDNA sequence. The enzyme is a member of the short-chain alcohol dehydrogenase (SCAD) family [PMID 10544267].

Genes (6): CYP51A1, TM7SF2, LBR, MSMO1, NSDHL, HSD17B7
